A KEGG ortholog group

Pathways
* Virion - Lassa virus and SFTS virus (map03273)

Name of this ortholog: Bandavirus non-structural protein NS-S
KEGG ortholog K27943
Symbol: NSs
